Possible Homo sapiens genes, matched automatically to the figure's text: MMP9, KISS1R, MAPK3, FYN, PRKCH, PRKD1, PRKCI, PRKCB, RELA, SYT1, GORASP1, WNK1, CD40, ARHGEF7, ASCC1, H3P40, GNAQ, MAPK1, PRRT2, PRKCA, PRKCD, PRKCE, PRKCG, PRKCQ, PRKCZ, PRKD3, HSPG2, PLCE1, PLCZ1, PLCB1, PLCB2, PLCB3, PLCB4, PLCD1, PLCD3, PLCD4, PLCG1, PLCG2

Caption: Confirmed schematic mechanism of the KiSS-1/GPR54 system. The KiSS-1/GPR54 system coupled to Gαq/11 activates PLC hydrolysis. IP3 and DAG act as two different potentials ‘second messengers’. IP3 contributes to upregulate intracellular Ca2+, and DAG activates PKC, leads to activation of MAPK2. Activated GPR54 could also recruit arrestin-1 and arrestin-2, arrestin-1 suppresses but arrestin-2 upregulates phosphorylation of ERK1/2. Additionally, NF-κB pathway and MMP-9 is downregulated. Dotted arrows are associated with cell metastasis, cell apoptosis and hormone-releasing.
Paper: The KiSS-1/GPR54 system: Essential roles in physiological homeostasis and cancer biology. Nisha Zhu, et al. Genes Dis. 2022 Jan;9(1):28-40. PMC8720660, F2
Pathway figure: KiSS-1/GPR54 system: Essential roles in physiological homeostasis and cancer biology
